Semaphorin 5A mediated cellular navigation: connecting nervous system and cancer
Semaphorin 5A mediated cellular navigation: connecting nervous system and cancer. Abhilasha Purohit, et al. Biochim Biophys Acta. ;1846(2):485-493. PMC4261006, F3

Semaphorin 5A can both promote and inhibit the migration of cells based on the intracellular pathways triggered. It is known to enhance cellular invasion via its interaction with MET receptor tyrosine kinase or by the activation of the MEK/ERK pathway. However, contrary to this it can recruit Rho-GDIα at its intracellular domains, which in turn inhibits cellular migration by disrupting the activity of Rac-1.
